# Phosphatidate phosphatase LPIN2 (gene LPIN2, UniProt Q92539, HMDBP11806, locus 18p11.31); also called Lipin-2

Organism: Homo sapiens
EC: 3.1.3.4
Specific function: Plays important roles in controlling the metabolism of fatty acids at differents levels. Acts as a magnesium-dependent phosphatidate phosphatase enzyme which catalyzes the conversion of phosphatidic acid to diacylglycerol during triglyceride, phosphatidylcholine and phosphatidylethanolamine biosynthesis in the reticulum endoplasmic membrane. Acts also as a nuclear transcriptional coactivator for PPARGC1A to modulate lipid metabolism (By similarity).

## Reactions
A 1,2-diacylglycerol 3-phosphate + Water = a 1,2-diacyl-sn-glycerol + Phosphate (experimental data)
Phosphatidate + Water = 1,2-Diacyl-sn-glycerol + Phosphate (experimental data; R02239)

## Pathways
Glycerolipid metabolism (map00561); Glycerophospholipid metabolism (map00564)

## Associated metabolites
Water; Phosphate; Diacylglycerol

## Gene Ontology
Biological process: positive regulation of transcription from RNA polymerase II promoter; phosphatidylethanolamine biosynthetic process; fatty acid metabolic process; triglyceride biosynthetic process; transcription, DNA-dependent; phosphatidylcholine biosynthetic process
Cellular component: endoplasmic reticulum membrane; cytosol; nucleus
Molecular function: phosphatidate phosphatase activity; transcription coactivator activity